An enzyme

This enzyme is Transferred to 4.6.1.24.
EC 3.1.27.3
Class: Hydrolases > Acting on ester bonds > Endoribonucleases producing 3'-phosphomonoesters

Comment:
* Transferred entry: ribonuclease T1. Now EC 4.6.1.24, ribonuclease T1, since the primary reaction is that of a lyase

History:
* EC 3.1.27.3 created 1961 as EC 3.1.4.8, transferred 1965 to EC 2.7.7.26, reinstated 1972 as EC 3.1.4.8, transferred 1978 to EC 3.1.27.3, deleted 2020
